Pathway figure: Model to depict functional coupling between Stim1- and Orai1-mediating calcium entry
Paper: Stromal-Interacting Molecule 1 (Stim1)/Orai1 Modulates Endothelial Permeability in Ventilator-Induced Lung Injury. Xiumei Song, et al. Med Sci Monit. 2018;24:9413-9423. PMC6322368, Figure 8
Automatic matches of the figure's words to Homo sapiens gene names (unchecked): PRKCA, STIM1, NFKB1

Caption: Model to depict functional coupling between Stim1- and Orai1-mediating calcium entry. Stim1/Orai1-mediated calcium entry is critical for endothelial permeability via activation of calcium-sensitive PKCα. Within these ER-PM junctions, Ca2+ enters via Orai1 (the PM Ca2+ entry channel), where the channel interacts with Stim1 (the ER luminal Ca2+ sensor), and is activated. Ca2+ entry through Orai1 channel induces multiple signaling pathways such as activation of the NF-κB pathway []. The classical PKCα isoforms contains both calcium- and diacylglycerol-binding domains, and activation of PKCα is accompanied by translocation to the plasma membrane. ER – endoplasmic reticulum; PM – plasmic membrane; DAG – diacylglycerol.
